OptFlux repository model iNF518: Pyruvate metabolism
Organism: Lactococcus lactis
7 reactions and 13 genes.

1. L lactate dehydrogenase, EC 1.1.1.27
   L_Lactate + NAD+ ⇌ H + Nicotinamide adenine dinucleotide reduced + Pyruvate  (cytoplasm)
   Genes: llmg_0392 or llmg_1429 or llmg_1120

2. pyruvate carboxylase, EC 6.4.1.1
   ATP + Bicarbonate + Pyruvate → ADP + H + Oxaloacetate + Phosphate  (cytoplasm)
   Genes: llmg_0634

3. pyruvate dehydrogenase, EC 1.2.1, 1.2.1.51, 1.2.4.1
   Coenzyme_A + NAD+ + Pyruvate → Acetyl_CoA + CO2 + Nicotinamide adenine dinucleotide reduced  (cytoplasm)
   Genes: (llmg_0073 and llmg_0074) and llmg_0072 and llmg_0071 Closed in the default model.

4. Formate C acetyltransferase, EC 2.3.1.54
   Coenzyme_A + Pyruvate ⇌ Acetyl_CoA + Formate  (cytoplasm)
   Genes: llmg_0629 and llmg_1997

5. phosphotransacetylase, EC 2.3.1.8
   Acetyl_CoA + Phosphate ⇌ Acetyl_phosphate + Coenzyme_A  (cytoplasm)
   Genes: llmg_0763

6. pyruvate oxidase
   H + O2 + Phosphate + Pyruvate → Acetyl_phosphate + CO2 + Hydrogen_peroxide  (cytoplasm)
   Genes: llmg_2321

7. pyruvate kinase, EC 2.7.1.40
   ADP + H + Phosphoenolpyruvate → ATP + Pyruvate  (cytoplasm)
   Genes: llmg_1119